Organism: Pseudomonas aeruginosa PAO1
Location: Cytoplasmic
General function: regulation of transcription, DNA-templated
Specific function: DNA binding, sequence-specific DNA binding transcription factor activity

Gene Ontology
Function: DNA binding; sequence-specific DNA binding transcription factor activity
Process: regulation of transcription, DNA-templated

Protein: transcriptional regulator MtlR (mtlR, PA2337)